Enzyme: pknD
Organism: Mycobacterium tuberculosis
Source: iPTMnet
Note: the organism is that of the substrates

Substrates (phosphorylation sites) (1):
- pknD (serine/threonine-protein kinase PknD): T135 (UniProt); T169 (UniProt); T171 (UniProt); T173 (UniProt); T209 (UniProt); PMID 15967413
